Reaction: H+ + NADPH + 4-Bromobenzaldehyde <-> NADP+ + 4-Bromobenzyl alcohol (SABIO-RK)
MetaNetX Reaction: MNXR130075